Automatic matches of the figure's words to Homo sapiens gene names (unchecked): MT3, CDK1, CCNB1, ATG5, ATG7, ATG12, FADD

Caption: The proposed model shows that MTH-3 induces G2/M phase arrest, autophagy and apoptotic cell death (death receptor/mitochondrial pathways and ER stress) in human breast adenocarcinoma MDA-MB-231 cells.
Paper: Effect of bis(hydroxymethyl) alkanoate curcuminoid derivative MTH-3 on cell cycle arrest, apoptotic and autophagic pathway in triple-negative breast adenocarcinoma MDA-MB-231 cells: An in vitro study. Ling-Chu Chang, et al. Int J Oncol. 2018 Jan;52(1):67-76. PMC5743386, F9
Pathway figure: Proposed model shows that MTH-3 induces G2/M phase arrest, autophagy and apoptotic cell death (death receptor/mitochondrial pathways and ER stress) in human breast adenocarcinoma MDA-MB-231 cells
